Class: transporter

Ligands:
1. Approved drug: ketanserin (inhibitor, inhibition, non-selective; pKi 5.8; human; PMID 8643547)
2. Approved drug: reserpine (inhibitor, inhibition, non-selective; pKi 7.5; human; PMID 8643547)
3. Approved drug: tetrabenazine (inhibitor, inhibition, non-selective; pKi 4.7; human; PMID 8643547)

Target: Vesicular monoamine transporter 1
Family: SLC18 family of vesicular amine transporters
Genes: human SLC18A1; mouse Slc18a1; rat Slc18a1